TRNA modification in Sodalis glossinidius (strain morsitans)

Class: tRNA modification

Member: tRNA-cytidine(32) 2-sulfurtransferase, gene ttcA (SG1495), UniProt Q2NSV5, EC 2.8.1.-
  cytidine(32) in tRNA + S-sulfanyl-L-cysteinyl-[cysteine desulfurase] + AH2 + ATP => 2-thiocytidine(32) in tRNA + L-cysteinyl-[cysteine desulfurase] + A + AMP + diphosphate + H(+) [RHEA:57048]
  Cofactors: Mg(2+), [4Fe-4S] cluster
  Location: Cytoplasm
  Function: Catalyzes the ATP-dependent 2-thiolation of cytidine in position 32 of tRNA, to form 2-thiocytidine (s(2)C32). The sulfur atoms are provided by the cysteine/cysteine desulfurase (IscS) system.
  Evidence for the pathway: by sequence model
Member: Sulfur carrier protein TusA, gene tusA (SG0079), UniProt Q2NWX1
  Location: Cytoplasm
  Function: Sulfur carrier protein involved in sulfur trafficking in the cell. Part of a sulfur-relay system required for 2-thiolation during synthesis of 2-thiouridine of the modified wobble base 5-methylaminomethyl-2-thiouridine (mnm(5)s(2)U) in tRNA. Interacts with IscS and stimulates its cysteine desulfurase activity. Accepts an activated sulfur from IscS, which is then transferred to TusD, and thus determines the direction of sulfur flow from IscS to 2-thiouridine formation. Also appears to be involved in sulfur transfer for the biosynthesis of molybdopterin.
  Evidence for the pathway: by sequence model
